Pathway figure: Related cellular signaling pathways in NOX carcinogenesis
Paper: NOX Family: Regulators of Reactive Oxygen Species Balance in Tumor Cells. Bin Xiong, et al. FASEB J. 2025 Apr 23;39(8). PMC12017260, F2
Possible Homo sapiens genes, matched automatically to the figure's text: TKTL1, SLC25A3, REG1A, PTPRU, KRAS, HRAS, NRAS, PIK3CA, PIK3CB, PIK3CD, PIK3CG, PIK3R3, PIK3R4, PIK3R5, PIK3R6, PIK3R1, PIK3R2, JAK1, JAK2, JAK3, TYK2, PRRT2, PRKCA, PRKCB, PRKCD, PRKCE, PRKCG, PRKCH, PRKCI, PRKCQ, PRKCZ, PRKD3, SOAT1, STAT1, STAT2, STAT3, STAT4, STAT6, STAT5A, STAT5B, EPHB2, MAPK1, MAPK3, AKT1, AKT2, AKT3

Caption: Related cellular signaling pathways in NOX carcinogenesis. ROS generated by NOX can cooperate with tyrosine kinase receptors (TKRs) to promote carcinogenesis, while TKRs can enhance the expression and activity of NOX isoforms. Additionally, ROS generated by NOX activity can maintain the TKR signaling pathway and the activation of transcription factors involved in carcinogenesis by inhibiting the activity of protein tyrosine phosphatases (PTPs). NOX regulates oncogene expression by modulating several cellular signaling pathways related to stress signaling, including the Janus kinase‐signal transduction and transcription activator (JAK‐STAT) pathway, the phosphatidylinositol 3‐kinase and protein kinase C (PI3K‐PKC) pathway, the phosphatidylinositol 3‐kinase‐AKT (PI3K‐AKT) pathway, and the mitogen‐activated protein kinase (MAPK) signaling pathway (specifically the RAS‐ERK pathway). These interactions ultimately contribute to tumor invasion, migration, angiogenesis, and drug resistance
